Pyruvate Met in Thermotoga maritima MSB8
Subsystem of Published model T_Maritima, a genome-scale metabolic model of Thermotoga maritima MSB8. It holds 1 reaction and 1 gene.
The model file names no subsystems; reactions are grouped by the subsystem or pathway that their identifiers have in BiGG, VMH, KEGG or MetaCyc, so a group may be only a fragment of its pathway.

reaction | equation | compartment | EC | gene rule | PMID
acylphosphatase (2) | Acetyl phosphate + H2O -> Acetate + H+ + Phosphate | cytoplasm | 3.6.1.7 | TM_1564 | -